Iqgap3 (MGI:MGI:3028642)
GO-CAM causal activity model. Organism: Mus musculus.

Annotated activities:
- Iqgap3 acts causally upstream of or within negative regulation of gene expression [mutant phenotype: PMID 18604197]
- Iqgap3 acts causally upstream of or within G1/S transition of mitotic cell cycle (occurs in mammary gland epithelial cell) [mutant phenotype: PMID 18604197]
- Iqgap3 acts causally upstream of or within positive regulation of gene expression (input Ccnd1) [mutant phenotype: PMID 18604197]
- Iqgap3 acts causally upstream of or within ERK1 and ERK2 cascade (occurs in mammary gland epithelial cell) [mutant phenotype: PMID 18604197]
- Iqgap3 acts causally upstream of or within obsolete cellular response to organic substance (occurs in mammary gland epithelial cell) [direct assay: PMID 18604197]
- Iqgap3 acts causally upstream of or within positive regulation of MAPK cascade (occurs in mammary gland epithelial cell; input Mapk1) [mutant phenotype: PMID 18604197]
- Iqgap3 acts causally upstream of or within Ras protein signal transduction (occurs in mammary gland epithelial cell) [mutant phenotype: PMID 18604197]
- Iqgap3 acts causally upstream of or within positive regulation of protein phosphorylation [mutant phenotype: PMID 18604197]
- Iqgap3 acts causally upstream of or within positive regulation of mammary gland epithelial cell proliferation [mutant phenotype: PMID 18604197]
- Iqgap3 acts causally upstream of or within regulation of cell size [mutant phenotype: PMID 18604197]
- Iqgap3 has protein binding; input Cdc42 [physical interaction: PMID 18604197]
- Iqgap3 has small GTPase binding; input Hras [physical interaction: PMID 18604197]
Other statements:
- Iqgap3 (located in cell-cell junction (part of mammary gland epithelial cell)) [direct assay: PMID 18604197]
- Iqgap3 (located in cytoplasm (part of mammary gland epithelial cell)) [direct assay: PMID 18604197]
- Iqgap3 (located in lateral plasma membrane (part of mammary gland epithelial cell)) [direct assay: PMID 18604197]